Diatoxanthin (cpd21159) in ModelSEED biochemistry

formula C40H54O2, charge 0, mass 566.0; SMILES CC1=C(C#C/C(C)=C/C=C/C(C)=C/C=C/C=C(C)/C=C/C=C(C)/C=C/C2=C(C)C[C@@H](O)CC2(C)C)C(C)(C)C[C@H](O)C1; InChIKey HNYJHQMUSVNWPV-DRCJTWAYSA-N

Synonyms: all-trans-Diatoxanthin

KEGG C19920; MetaCyc CPD-20693

Consumed in:
- H2O + Diatoxanthin => L-Ascorbate + H+ + Diadinoxanthin (rxn42949, EC 1.23.5.-)
- NADPH + O2 + H+ + Diatoxanthin => H2O + NADP + Diadinoxanthin (rxn47567)